Pathway figure: Signaling pathways and therapeutic approaches in glioblastoma multiforme (Review)
Paper: Signaling pathways and therapeutic approaches in glioblastoma multiforme (Review). Marsel Khabibov, et al. Int J Oncol. 2022 Jun;60(6):69. PMC9084550, F2
Candidate Homo sapiens genes, from OCR of the figure and alias matching: EGF, EGFR, GRB2, IQGAP1, APC, CCND1, CTNNB1, LEF1, TCF3

Caption: Schematic representation of major molecular mechanisms involved in glioblastoma development. Binding of EGF to the EGFR results in activation of numerous downstream signaling pathways, including SOS1, GRB2 and PI3K-Akt-mTOR. Various extracellular factors lead to NF-κB activation. NF-κB dimers (p65-p50) are inactive in normal cells due to binding to IκB inhibitory factors in the cytoplasm, which blocks the nuclear localization sequence and prevents the transfer of NF-κB into the nucleus. In the nucleus, NF-κB dimers bind to κB-sites in the regulatory regions of genes participating in a wide range of cellular processes. Ras is a key player in the RTK-mediated PI3K/AKT and MAPK signaling pathways. The activation of all isoforms of RAS protein by the exchange of GDP with GTP results in the activation of MAPKs that also activate downstream ERK via phosphorylation. PI3K-activated AKT phosphorylates FOXO proteins at 3 serine/threonine residues, resulting in the promotion of nuclear exclusion and inactivation of the transactivation-dependent (genomic) tumor suppressor activities of FOXO proteins in the nucleus. Wnt signaling is inactivated in the absence of Wnt ligands. When inactive, cytoplasmic β-catenin is degraded by a β-catenin destruction complex, which includes Axin, adenomatosis polyposis coli, protein phosphatase 2A, GSK3 and casein kinase 1α. Phosphorylation of β-catenin within this complex by casein kinase and GSK3 targets it for ubiquitination and subsequent proteolytic destruction by the proteasomal apparatus. The active Wnt signaling pathway activates β-catenin, which is shuttled into the nucleus, leading to transcriptional activation of WNT signaling-target genes. SOS1, Son of Sevenless 1; GRB2l, growth factor receptor bound protein 2; GSK3, glycogen synthase kinase 3; GDP, guanosine diphosphate; FOX, forkhead box.
